# Pipecuronium Drug Metabolism Action Pathway (PW145384)

Organism: Homo sapiens
Category: Drug Action

## Compounds and other labels in the diagram
Pipecuronium